5HT1 type receptor mediated signaling pathway
Source: PANTHER, through Pathway Commons. Organism: Homo sapiens.
The pairs below are inferred automatically from reactions and complexes. Any citations are for those, not for the pair itself.

Network:
- 3',5'-cyclic AMP affects PRKACA [PMID 17369818, 18784251, 18799465]; PRKACB [PMID 17369818, 18784251]; PRKACG, PRKAR2A, PRKAR2B, PRKX.
- serotonin affects GNAI1, GNAI2, GNAI3, GNAO1, GNB1, GNB2, GNB3, GNB4, GNB5, GNG10, GNG11, GNG12, GNG2, GNG3, GNG4, GNG5, GNG7, GNG8, GNGT2, HTR1B, HTR1D, HTR1E, HTR1F; HTR1A [PMID 31323226].
- GTP(4-) affects ADCY2, ADCY7.
- Each of ADCY2, ADCY7 changes the state of PRKACA, PRKACB, PRKACG [PMID 1677768, 2001286, 2114169, 3104109, 6328915, 7589461 and 20 more]; PRKAR2A, PRKAR2B [PMID 1677768, 2001286, 2114169, 3104109, 6328915, 7589461 and 23 more]; PRKX.
- Each of GNAI1, GNAI2, GNAI3, GNAO1 changes the state of ADCY2, ADCY7 [PMID 2551506, 7476905, 11040035].
- Each of GNB1, GNB2, GNB3, GNB4, GNB5, GNG10, GNG11, GNG12, GNG2, GNG3, GNG4, GNG5, GNG7, GNG8, GNGT2 changes the state of ADCY2, ADCY7.
- PRKACA changes the state of KCNK3 [PMID 18516069, 21357689, 21838752]; KCNK9 [PMID 21357689].
- Each of PRKACB, PRKACG, PRKAR2A, PRKAR2B, PRKX changes the state of KCNK3, KCNK9.
- ATP(4-) is consumed under control of ADCY2 [PMID 1677768, 2001286, 2114169, 3104109, 6328915, 7589461 and 19 more]; ADCY7 [PMID 1427768, 1677768, 2001286, 2114169, 3104109, 6328915 and 32 more].
- ATP(4-) is used to produce 3',5'-cyclic AMP.
- Each of ADCY2, ADCY7 controls production of 3',5'-cyclic AMP [PMID 7814360, 12834807, 14734786].
- Each of SLC18A1, SLC18A2 controls transport of the chemical serotonin.
- Found in complexes with one another: GNAI1, HTR1A.
- Found in complexes with one another: GNAI2, HTR1A.
- Found in complexes with one another: GNAI3, HTR1A.
- Found in complexes with one another: GNAO1, HTR1A.
- Found in complexes with one another: GNB1, HTR1A.
- Found in complexes with one another: GNB2, HTR1A.
- Found in complexes with one another: GNB3, HTR1A.
- Found in complexes with one another: GNB4, HTR1A.
- Found in complexes with one another: GNB5, HTR1A.
- Found in complexes with one another: GNG10, HTR1A.
- Found in complexes with one another: GNG11, HTR1A.
- Found in complexes with one another: GNG12, HTR1A.
- Found in complexes with one another: GNG2, HTR1A.
- Found in complexes with one another: GNG3, HTR1A.
- Found in complexes with one another: GNG4, HTR1A.
- Found in complexes with one another: GNG5, HTR1A.
- Found in complexes with one another: GNG7, HTR1A.
- Found in complexes with one another: GNG8, HTR1A.
- Found in complexes with one another: GNGT2, HTR1A.
- Found in complexes with one another: GNAI1, HTR1B.
- Found in complexes with one another: GNAI2, HTR1B.
- Found in complexes with one another: GNAI3, HTR1B.
- Found in complexes with one another: GNAO1, HTR1B.
- Found in complexes with one another: GNB1, HTR1B.
- Found in complexes with one another: GNB2, HTR1B.
- Found in complexes with one another: GNB3, HTR1B.
- Found in complexes with one another: GNB4, HTR1B.
- Found in complexes with one another: GNB5, HTR1B.
- Found in complexes with one another: GNG10, HTR1B.
- Found in complexes with one another: GNG11, HTR1B.
- Found in complexes with one another: GNG12, HTR1B.
- Found in complexes with one another: GNG2, HTR1B.
- Found in complexes with one another: GNG3, HTR1B.
- Found in complexes with one another: GNG4, HTR1B.
- Found in complexes with one another: GNG5, HTR1B.
- Found in complexes with one another: GNG7, HTR1B.
- Found in complexes with one another: GNG8, HTR1B.
- Found in complexes with one another: GNGT2, HTR1B.
- Found in complexes with one another: GNAI1, HTR1D.
- Found in complexes with one another: GNAI2, HTR1D.
- Found in complexes with one another: GNAI3, HTR1D.
- Found in complexes with one another: GNAO1, HTR1D.
- Found in complexes with one another: GNB1, HTR1D.
- Found in complexes with one another: GNB2, HTR1D.
- Found in complexes with one another: GNB3, HTR1D.
- Found in complexes with one another: GNB4, HTR1D.
- Found in complexes with one another: GNB5, HTR1D.
- Found in complexes with one another: GNG10, HTR1D.
- Found in complexes with one another: GNG11, HTR1D.
- Found in complexes with one another: GNG12, HTR1D.
- Found in complexes with one another: GNG2, HTR1D.
- Found in complexes with one another: GNG3, HTR1D.
- Found in complexes with one another: GNG4, HTR1D.
- Found in complexes with one another: GNG5, HTR1D.
- Found in complexes with one another: GNG7, HTR1D.
- Found in complexes with one another: GNG8, HTR1D.
- Found in complexes with one another: GNGT2, HTR1D.
- Found in complexes with one another: GNAI1, HTR1E.
- Found in complexes with one another: GNAI2, HTR1E.
- Found in complexes with one another: GNAI3, HTR1E.
- Found in complexes with one another: GNAO1, HTR1E.
- Found in complexes with one another: GNB1, HTR1E.
- Found in complexes with one another: GNB2, HTR1E.
- Found in complexes with one another: GNB3, HTR1E.
- Found in complexes with one another: GNB4, HTR1E.
- Found in complexes with one another: GNB5, HTR1E.
- Found in complexes with one another: GNG10, HTR1E.
- Found in complexes with one another: GNG11, HTR1E.
- Found in complexes with one another: GNG12, HTR1E.
- Found in complexes with one another: GNG2, HTR1E.
- Found in complexes with one another: GNG3, HTR1E.
- Found in complexes with one another: GNG4, HTR1E.
- Found in complexes with one another: GNG5, HTR1E.
- Found in complexes with one another: GNG7, HTR1E.
- Found in complexes with one another: GNG8, HTR1E.
- Found in complexes with one another: GNGT2, HTR1E.
- Found in complexes with one another: GNAI1, HTR1F.
- Found in complexes with one another: GNAI2, HTR1F.
- Found in complexes with one another: GNAI3, HTR1F.
- Found in complexes with one another: GNAO1, HTR1F.
- Found in complexes with one another: GNB1, HTR1F.
- Found in complexes with one another: GNB2, HTR1F.
- Found in complexes with one another: GNB3, HTR1F.
- Found in complexes with one another: GNB4, HTR1F.
- Found in complexes with one another: GNB5, HTR1F.
- Found in complexes with one another: GNG10, HTR1F.
- Found in complexes with one another: GNG11, HTR1F.
- Found in complexes with one another: GNG12, HTR1F.
- Found in complexes with one another: GNG2, HTR1F.
- Found in complexes with one another: GNG3, HTR1F.
- Found in complexes with one another: GNG4, HTR1F.
- Found in complexes with one another: GNG5, HTR1F.
- Found in complexes with one another: GNG7, HTR1F.
- Found in complexes with one another: GNG8, HTR1F.
- Found in complexes with one another: GNGT2, HTR1F.

Genes (36): ADCY2, ADCY7, GNAI1, GNAI2, GNAI3, GNAO1, GNB1, GNB2, GNB3, GNB4, GNB5, GNG10, GNG11, GNG12, GNG2, GNG3, GNG4, GNG5, GNG7, GNG8, GNGT2, HTR1A, HTR1B, HTR1D, HTR1E, HTR1F, KCNK3, KCNK9, PRKACA, PRKACB, PRKACG, PRKAR2A, PRKAR2B, PRKX, SLC18A1, SLC18A2
Small molecules (4): 3',5'-cyclic AMP; ATP(4-); GTP(4-); serotonin